Possible Homo sapiens genes, matched automatically to the figure's text: TLR2, TLR4, MYD88, IL6, NLRP3

Caption: In macrophage cells, LCWE activates inflammatory signaling pathways through TLR2, unlike LPS through TLR4. MYD88 functions as the adaptor for the TLR receptors of both LCWE and LPS, activating the NF-κB signaling pathway and the expression of inflammatory cytokines including IL6, TNFα, pro-IL-1β, and NLRP3. These cytokines further increase inflammatory signaling, resulting in an inflammatory storm and ALI
Paper: NLRP3 promotes inflammatory signaling and IL-1β cleavage in acute lung injury caused by cell wall extract of Lactobacillus casei. Lingui Gu, et al. Commun Biol. 2025;8(NA). PMC11706994, F8
Pathway figure: LCWE-induced ALI
